alpha-D-Gal-(1->6)-alpha-D-Glu-(1->4)-alpha-L-Rha-(1->3)-alpha-D-Gal-PP-Und (cpd47390) in ModelSEED biochemistry

formula C79H130O26P2, charge -2, mass 1557.828; SMILES CC(C)=CCC/C(C)=C/CC/C(C)=C/CC/C(C)=C\CC/C(C)=C\CC/C(C)=C\CC/C(C)=C\CC/C(C)=C\CC/C(C)=C\CC/C(C)=C\CC/C(C)=C\COP(=O)([O-])OP(=O)([O-])O[C@H]1O[C@H](CO)[C@H](O)[C@H](O[C@@H]2O[C@@H](C)[C@H](O[C@H]3O[C@H](CO[C@H]4O[C@H](CO)[C@H](O)[C@H](O)[C@H]4O)[C@@H](O)[C@H](O)[C@H]3O)[C@@H](O)[C@H]2O)[C@H]1O; InChIKey HUTWADGESGXAME-QHOYVLGGSA-L

Synonyms: alpha-D-galactopyranosyl-(1->6)-alpha-D-glucopyranosyl-(1->4)-alpha-L-rhamnopyranosyl-(1->3)-alpha-D-galactopyranosyl-diphosphoundecaprenol

MetaCyc CPD-24128

Formed in:
- UDP-D-galactopyranose + alpha-D-Glu-(1->4)-alpha-L-Rha-(1->3)-alpha-D-Gal-PP-Und <=> UDP + H+ + alpha-D-Gal-(1->6)-alpha-D-Glu-(1->4)-alpha-L-Rha-(1->3)-alpha-D-Gal-PP-Und (rxn57048)
- H+ [outside] + alpha-D-Gal-(1->6)-alpha-D-Glu-(1->4)-alpha-L-Rha-(1->3)-alpha-D-Gal-PP-Und [inside] <=> H+ [inside] + alpha-D-Gal-(1->6)-alpha-D-Glu-(1->4)-alpha-L-Rha-(1->3)-alpha-D-Gal-PP-Und [outside] (rxn59281)
Consumed in:
- 2 alpha-D-Gal-(1->6)-alpha-D-Glu-(1->4)-alpha-L-Rha-(1->3)-alpha-D-Gal-PP-Und <=> H+ + Bactoprenyl diphosphate + Porphyromonas gingivalis W50 O antigen (rxn58797)